CTSA (cathepsin A)
Signalling relations curated in SPIKE. Organism: Homo sapiens.

- Interacts with: NEU1 (IP) [PMID 16189514]; CTNNBIP1 (Y2H) [PMID 17145710, 17353931]